Ginsenoside Rg3 promotes regression from hepatic fibrosis through reducing inflammation-mediated autophagy signaling pathway
Ginsenoside Rg3 promotes regression from hepatic fibrosis through reducing inflammation-mediated autophagy signaling pathway. Xiangxiang Liu, et al. Cell Death Dis. 2020 Jun;11(6):454. PMC7293224, F7

G-Rg3 reversed TAA-induced hepatic fibrosis through decreasing the inflammatory infiltration in liver and inhibited HSCs' activation, which might be related to reducing inflammation-mediated autophagy signaling.

Candidate Homo sapiens genes, from OCR of the figure and alias matching: MTOR, ATG3, ATG7
Candidate Mus musculus genes, from OCR of the figure and alias matching: Mtor, Atg3, Atg7
